RHEA:19241: ent-kaur-16-en-19-oate + reduced [NADPH--hemoprotein reductase] + O2 = ent-7alpha-hydroxykaur-16-en-19-oate + oxidized [NADPH--hemoprotein reductase] + H2O + H(+)

Participants:
- ent-kaur-16-en-19-oate: CHEBI:57297; formula C20H29O2, charge -1; SMILES C=C1C[C@@]23CC[C@H]4[C@@](C)(CCC[C@@]4(C)C(=O)[O-])[C@@H]2CC[C@@H]1C3
- reduced [NADPH--hemoprotein reductase]: GENERIC:11964; reactive part FMNH2 (CHEBI:57618)
- O2 [dioxygen]: CHEBI:15379; formula O2, charge 0; SMILES O=O
- ent-7alpha-hydroxykaur-16-en-19-oate [ent-7α-hydroxykaur-16-en-19-oate]: CHEBI:57298; formula C20H29O3, charge -1; SMILES C=C1C[C@]23C[C@H]1CC[C@H]2[C@]1(C)CCC[C@@](C)(C(=O)[O-])[C@H]1C[C@@H]3O
- oxidized [NADPH--hemoprotein reductase]: GENERIC:11965; reactive part FMN (CHEBI:58210)
- H2O [water]: CHEBI:15377; formula H2O, charge 0; SMILES O
- H(+) [hydron]: CHEBI:15378; formula H, charge 1; SMILES [H+]
Reaction SMILES (left to right): [H][C@]12CC[C@]34CC(=C)[C@H](CC[C@@]3([H])[C@]1(C)CCC[C@@]2(C)C(=O)[O-])C4.CC1=C(C)C=C2C(=C1)NC1=C(NC(=O)NC1=O)N2C[C@H](O)[C@H](O)[C@H](O)COP(=O)([O-])[O-].O=O>>[H][C@]12C[C@H](O)[C@]34CC(=C)[C@H](CC[C@@]3([H])[C@]1(C)CCC[C@@]2(C)C(=O)[O-])C4.CC1=C(C)C=C2C(=C1)/N=C1/C(=O)[N-]C(=O)N=C1N2C[C@H](O)[C@H](O)[C@H](O)COP(=O)([O-])[O-].[H]O[H].[H+]
Status: approved, chemically balanced.
Cross-references: MetaCyc 1.14.13.79-RXN; KEGG R06294
Comment: RHEA:19241 part of RHEA:33219.

Enzymes curated in Swiss-Prot (4 proteins, 3 organisms):
- Arabidopsis thaliana (Mouse-ear cress): KAO1, Ent-kaurenoic acid oxidase 1 (O23051; physiological direction left-to-right; experimental; PMID:11172076); KAO2, Ent-kaurenoic acid oxidase 2 (Q9C5Y2; physiological direction left-to-right; experimental; PMID:11172076)
- Hordeum vulgare (Barley): KAO1, Ent-kaurenoic acid oxidase 1 (Q9AXH9; physiological direction left-to-right; experimental; PMID:11172076)
- Oryza sativa subsp. japonica (Rice): KAO, Ent-kaurenoic acid oxidase (Q5VRM7; physiological direction left-to-right; by similarity)

Literature: PMID:11172076
